Pbx3: innate immunity interactions
Curated in InnateDB. Organism: Mus musculus.

Hoxb5 interacts with Pbx3 (physical association). pull down, PMID 20211142